Pathway: lipopolysaccharide biosynthesis
Organism: Aeromonas salmonicida (strain A449)

Class: Bacterial outer membrane biogenesis

Member: Bifunctional polymyxin resistance protein ArnA, gene arnA (ASA_3309), UniProt A4SQW9, EC 2.1.2.13, 1.1.1.305
  UDP-alpha-D-glucuronate + NAD(+) = UDP-beta-L-threo-pentopyranos-4-ulose + CO2 + NADH [RHEA:24702]
  UDP-4-amino-4-deoxy-beta-L-arabinose + (6R)-10-formyltetrahydrofolate = UDP-4-deoxy-4-formamido-beta-L-arabinose + (6S)-5,6,7,8-tetrahydrofolate + H(+) [RHEA:24706]
  Evidence for the pathway: by sequence model
Member: UDP-4-amino-4-deoxy-L-arabinose--oxoglutarate aminotransferase, gene arnB (ASA_3307), UniProt A4SQW7, EC 2.6.1.87
  UDP-4-amino-4-deoxy-beta-L-arabinose + 2-oxoglutarate = UDP-beta-L-threo-pentopyranos-4-ulose + L-glutamate [RHEA:24710]
  Cofactors: pyridoxal 5'-phosphate
  Function: Catalyzes the conversion of UDP-4-keto-arabinose (UDP-Ara4O) to UDP-4-amino-4-deoxy-L-arabinose (UDP-L-Ara4N). The modified arabinose is attached to lipid A and is required for resistance to polymyxin and cationic antimicrobial peptides.
  Evidence for the pathway: by sequence model
Member: Undecaprenyl-phosphate 4-deoxy-4-formamido-L-arabinose transferase, gene arnC (ASA_3308), UniProt A4SQW8, EC 2.4.2.53
  UDP-4-deoxy-4-formamido-beta-L-arabinose + di-trans,octa-cis-undecaprenyl phosphate = 4-deoxy-4-formamido-alpha-L-arabinopyranosyl di-trans,octa-cis-undecaprenyl phosphate + UDP [RHEA:27722]
  Location: Cell inner membrane; Multi-pass membrane protein
  Evidence for the pathway: by sequence model
Member: Probable 4-deoxy-4-formamido-L-arabinose-phosphoundecaprenol deformylase ArnD, gene arnD (ASA_3310), UniProt A4SQX0, EC 3.5.1.n3
  4-deoxy-4-formamido-alpha-L-arabinopyranosyl di-trans,octa-cis-undecaprenyl phosphate + H2O = 4-amino-4-deoxy-alpha-L-arabinopyranosyl di-trans,octa-cis-undecaprenyl phosphate + formate [RHEA:27734]
  Function: Catalyzes the deformylation of 4-deoxy-4-formamido-L-arabinose-phosphoundecaprenol to 4-amino-4-deoxy-L-arabinose-phosphoundecaprenol. The modified arabinose is attached to lipid A and is required for resistance to polymyxin and cationic antimicrobial peptides.
  Evidence for the pathway: by sequence model
Member: Probable 4-amino-4-deoxy-L-arabinose-phosphoundecaprenol flippase subunit ArnE, gene arnE (ASA_3312), UniProt A4SQX2
  Location: Cell inner membrane; Multi-pass membrane protein
  Function: Translocates 4-amino-4-deoxy-L-arabinose-phosphoundecaprenol (alpha-L-Ara4N-phosphoundecaprenol) from the cytoplasmic to the periplasmic side of the inner membrane.
  Evidence for the pathway: by sequence model
Member: Probable 4-amino-4-deoxy-L-arabinose-phosphoundecaprenol flippase subunit ArnF, gene arnF (ASA_3313), UniProt A4SQX3
  Location: Cell inner membrane; Multi-pass membrane protein
  Function: Translocates 4-amino-4-deoxy-L-arabinose-phosphoundecaprenol (alpha-L-Ara4N-phosphoundecaprenol) from the cytoplasmic to the periplasmic side of the inner membrane.
  Evidence for the pathway: by sequence model
Member: 3-deoxy-manno-octulosonate cytidylyltransferase, gene kdsB (ASA_1554), UniProt A4SL70, EC 2.7.7.38
  3-deoxy-alpha-D-manno-oct-2-ulosonate + CTP = CMP-3-deoxy-beta-D-manno-octulosonate + diphosphate [RHEA:23448]
  Location: Cytoplasm
  Evidence for the pathway: by sequence model
